MNXR178851: TRANS-RXNAVI-26524.ce.brachyexp.CPD-10723_CPD-10723

Reaction: PMF (MNXM01) [side 1] + alpha-D-fructose (MNXM1105811) [side 1] = PMF (MNXM01) [side 2] + alpha-D-fructose (MNXM1105811) [side 2]
Mass and charge balanced. Transport between compartments.
Compounds:
- PMF (MNXM01; mnx:PMF), H, charge 1, SMILES [H+]
- alpha-D-fructose (MNXM1105811; chebi:37720), C6H12O6, charge 0, SMILES OC[C@H]1O[C@@](O)(CO)[C@@H](O)[C@@H]1O

The same reaction in each source database:
- ModelSEED rxn29564 (TRANS-RXNAVI-26524.ce.brachyexp.CPD-10723_CPD-10723): H+ [outside] + alpha-D-fructofuranose [outside] = H+ [inside] + alpha-D-fructofuranose [inside]
